Relations of Homo sapiens NEK3 in PhosphoSitePlus, through Pathway Commons

NEK3 controls phosphorylation of SNAP29 [PMID 27251275, 29454964].